KSP1
Saccharomyces cerevisiae, iPTMnet

Note: the organism is that of the substrates

Substrates (phosphorylation sites) (3):
- FPR3 (peptidylprolyl isomerase FPR3): S80 (PhosphoGRID); S81 (PhosphoGRID); PMID 17330950, 18407956, 19684113, 19779198, 19795423, 19823750, 20489023, 21177495
- TIF4631 (translation initiation factor eIF4G): S522 (PhosphoGRID); PMID 19684113, 21177495
- CUE5 (ubiquitin-binding protein CUE5): S220 (PhosphoGRID); PMID 17330950, 18407956, 19779198, 20702584, 21177495
